L-leucine biosynthesis in Mycosarcoma maydis (Corn smut fungus) (Ustilago maydis)

Class: Amino-acid biosynthesis

Sub-pathway: L-leucine from 3-methyl-2-oxobutanoate
Step 2 of 4: 3-isopropylmalate dehydratase, gene LEU1, UniProt P49601, EC 4.2.1.33
  (2R,3S)-3-isopropylmalate = (2S)-2-isopropylmalate [RHEA:32287]
  Cofactors: [4Fe-4S] cluster
  Function: Catalyzes the isomerization between 2-isopropylmalate and 3-isopropylmalate, via the formation of 2-isopropylmaleate.
